Curated chemical-gene interactions, Comparative Toxicogenomics Database
Organism: Rattus norvegicus

The compound results in increased expression of mRNA:
- Acaa2, Acadvl, Acot1, Colq, Cpt2, Crat, Cyp4a1, Decr2, Eci1, Ehhadh, Elovl6, Mgll, Nceh1, Ppcs, Qpct, Scd (PMID 27665778)

The compound affects the expression of mRNA:
- Acot2, Acot4, Angptl4, Cpt1a, Cyp4a3, Dact2, Decr1, Ech1, Hmgcs2, Mgll, Pdk4, Pex11a, Plin2, Slc22a5, Slc27a2, Vnn1 (PMID 27665778)

Compound: 2-(2'-hydroxy-3',5'-di-tert-butylphenyl)benzotriazole (MeSH C525485)
